MNXR136705: reaction in the MetaNetX namespace

Reaction: H(+) + 3-sulfinopyruvate = pyruvate + sulfur dioxide
Mass and charge balanced.
Compounds:
- H(+) (MNXM1; mnx:PROTON), H, charge 1, SMILES [H+]
- 3-sulfinopyruvate (MNXM2484; chebi:140699), C3H2O5S, charge -2, SMILES O=C([O-])C(=O)CS(=O)[O-]
- pyruvate (MNXM23; chebi:15361), C3H3O3, charge -1, SMILES CC(=O)C(=O)[O-]
- sulfur dioxide (MNXM4835; chebi:18422), O2S, charge 0, SMILES O=S=O

The same reaction in each source database:
- ModelSEED rxn11629: H+ + 3-Sulfinopyruvate = Pyruvate + Sulfur dioxide
